Pseudouridine
Homo sapiens, Comparative Toxicogenomics Database, MeSH D011560

Effects on cell and tissue processes:
- [Ribavirin affects uridine metabolic process] which results in decreased abundance of Pseudouridine, in Lung, Cell Line, Tumor (PMID 36529159)
